Reaction: Heparan sulfate, degradation product 16 + H2O = Heparan sulfate, degradation product 17 + aldehydo-L-iduronate
Not balanced or not checked.
Compounds:
- Heparan sulfate, degradation product 16 (MNXM11760; biggM:hs_deg16)
- H2O (WATER; mnx:WATER), H2O, charge 0, SMILES [H]O[H]
- Heparan sulfate, degradation product 17 (MNXM11761; biggM:hs_deg17)
- aldehydo-L-iduronate (MNXM727431; chebi:21338), C6H9O7, charge -1, SMILES O=C[C@H](O)[C@@H](O)[C@H](O)[C@@H](O)C(=O)[O-]

The same reaction in each source database:
- BiGG: Heparan sulfate, degradation product 17 + L-Iduronate = H2O H2O + Heparan sulfate, degradation product 16

Names: Alpha-L-iduronidase, lysosomal

Source identifiers: BiGG IDOAASE2ly
MetaNetX MNXR100798
